Pathway figure: Mechanisms of extracellular signal-regulated kinase/cAMP response element-binding protein/brain-derived neurotrophic factor signal transduction pathway in depressive disorder
Paper: Mechanisms of extracellular signal-regulated kinase/cAMP response element-binding protein/brain-derived neurotrophic factor signal transduction pathway in depressive disorder. Hongyan Wang, et al. Neural Regen Res. 2013 Mar 25;8(9):843-852. PMC4146087, F5
Possible Homo sapiens genes, matched automatically to the figure's text: BDNF, SST, AN

Caption: Proposed model of a brain-derived neurotrophic factor (BDNF)/somatostatin (SST)/gamma- aminobutyric acid (GABA) molecular intermediate phenotype within the complex multi-module pathophysiology of major depressive disorder (MDD)[].HPA: Hypothalamic-pituitary-adrenal; PV: parvalbumin.
